MNXR146846: reaction in the MetaNetX namespace

Reaction: NADH + 2 aquacob(III)alamin = 2 Vitamin B12r + 3 H(+) + NAD(+) + 2 H2O
Mass and charge balanced.
Compounds:
- NADH (MNXM10; chebi:57945), C21H27N7O14P2, charge -2, SMILES NC(=O)C1=CN([C@@H]2O[C@H](COP(=O)([O-])OP(=O)([O-])OC[C@H]3O[C@@H](N4C=NC5=C4N=CN=C5N)[C@H](O)[C@@H]3O)[C@@H](O)[C@H]2O)C=CC1
- aquacob(III)alamin (MNXM1106042; chebi:15852), C62H90CoN13O15P, charge 1, SMILES CC1=C(C)C=C2C(=C1)N1C=[N+]2[Co-3]234([OH2+])N5C6=C(C)C7=[N+]2C(=CC2=[N+]3C(=C(C)C3=[N+]4[C@@](C)([C@H]5[C@H](CC(N)=O)[C@@]6(C)CCC(=O)NC[C@@H](C)OP(=O)([O-])O[C@H]4[C@@H](O)[C@@H]1O[C@@H]4CO)[C@@](C)(CC(N)=O)[C@@H]3CCC(N)=O)[C@@](C)(CC(N)=O)[C@@H]2CCC(N)=O)C(C)(C)[C@@H]7CCC(N)=O
- Vitamin B12r (MNXM1104738; seedM:cpd00423), C62H87CoN13O14P, charge -1, SMILES CC1=C(C)C=C2C(=C1)N1C=[N+]2[C@H]2O[C@H](CO)[C@@H](OP(=O)([O-])O[C@H](C)CNC(=O)CC[C@@]3(C)C4=C(C)C5=[N+]6C(=CC7=C(CCC(N)=O)[C@](C)(CC(N)=O)C8=C(C)C9=[N+]%10[C@@](C)([C@@H]([C@@H]3CC(N)=O)N4[Co-3]16%10N78)[C@@](C)(CC(N)=O)[C@@H]9CCC(N)=O)C(C)(C)[C@@H]5CCC(N)=O)[C@H]2O
- H(+) (MNXM1; mnx:PROTON), H, charge 1, SMILES [H+]
- NAD(+) (MNXM8; chebi:57540), C21H26N7O14P2, charge -1, SMILES NC(=O)C1=CC=C[N+]([C@@H]2O[C@H](COP(=O)([O-])OP(=O)([O-])OC[C@H]3O[C@@H](N4C=NC5=C4N=CN=C5N)[C@H](O)[C@@H]3O)[C@@H](O)[C@H]2O)=C1
- H2O (WATER; mnx:WATER), H2O, charge 0, SMILES [H]O[H]
EC numbers: 1.16.1.3 (Deleted entry)

The same reaction in each source database:
- SABIO-RK 678: NAD+ + 2 H2O + 2 Cob(II)alamin = NADH + H+ + 2 Aquacob(III)alamin
